Caption: Terpenoid metabolic network in tomato fruits and position of engineered enzymes. Cytosolic and plastidic (highlighted in purple) terpenoid metabolic pathways involved in the biosynthesis of sterols and lycopene in tomato fruits with individual enzymes depicted as boxes. The cytosolic MVA pathway enzymes, prenyl transferase, and Nudix hydrolase are highlighted in blue, peroxisomal MVA pathway enzymes are highlighted in orange, the plastidic MEP pathway enzymes and prenyl transferases are highlighted in white. The unknown transporter(s) involved in IPP exchange across the plastid envelope membranes are shown in gray. The enzymes that have been overexpressed in tomato fruits for metabolic engineering are highlighted in black, including the Antirrhinum majus terpene synthases AmNES/LIS-1 (N/L-1) and AmNES/LIS-2 (N/L-2) catalyzing the formation of nerolidol and linalool, respectively. Dashed lines indicate multiple enzymatic steps. AACT, acetoacetyl-CoA thiolase; CMK, 4-(cytidine 5'-diphospho)-2-C-methyl-D-erythritol kinase; DMAP, dimethylallyl phosphate; DMAPP, dimethylallyl diphosphate; DXR, 1-deoxy-D-xylulose 5-phosphate reductoisomerase; DXS, 1-deoxy-D-xylulose 5-phosphate synthase; FPP, farnesyl diphosphate; FPPS, farnesyl diphosphate synthase; GA-3P, D-glyceraldehyde 3-phosphate; GPP, geranyl diphosphate; GPPS, geranyl diphosphate synthase; GGPP, geranylgeranyl diphosphate; GGPPS, geranylgeranyl diphosphate synthase; HDR, (E)-4-hydroxy-3-methylbut-2-enyl diphosphate reductase; HDS, (E)-4-hydroxy-3-methylbut-2-enyl diphosphate synthase; HMGR, 3-hydroxy-3-methylglutaryl-CoA reductase; HMGS, 3-hydroxy-3-methylglutaryl-CoA synthase; IDI, isopentenyl diphosphate isomerase; IPK, isopentenyl phosphate kinase; IP, isopentenyl phosphate; IPP, isopentenyl diphosphate; MCT, 2-C-methyl-D-erythritol 4-phosphate cytidylyltransferase; MDD, mevalonate diphosphate decarboxylase; MDS, 2-C-methyl-D-erythritol 2,4-cyclodiphosphate synthase; MK, mevalonate kinase; Phos, Nudix hydrolase(s); PMK, phosphomevalonate kinase.
Paper: Overcoming Bottlenecks for Metabolic Engineering of Sesquiterpene Production in Tomato Fruits. Michael Gutensohn, et al. Front Plant Sci. 2021;12:691754. PMC8248349, F1
Pathway figure: Overcoming Bottlenecks for Metabolic Engineering of Sesquiterpene Production in Tomato Fruits
